# Proteacin
KEGG compound C08339

Properties
  Formula: C20H27NO12
  Exact mass: 473.1533
  Mol weight: 473.43

Classification
  Phytochemical compounds > Amino acid related compounds > Cyanogenic glucosides > Cyanogenic glucosides derived from thyrosine
  Glycosides > O-glycosides > Cyanogenic glycosides

Cross-references
  CAS: 22660-96-4
  PubChem: 10537
  ChEBI: 8525
  KNApSAcK: C00001453
  J-GLOBAL: J1.361.290K
